Curated chemical-gene interactions, Comparative Toxicogenomics Database
Organism: Homo sapiens

The compound results in increased expression of mRNA:
- ABCB9, ABCC3, ABHD4, AGRN, AK3, AKR1C2, ALDH1A3, ALDOA, ARL1, ASTN2, ATAD2, AURKB, AXL, BAX, BCAT1, BCAT2, BEND5, BTG2, CAMKK2, CCNE2, CDKN1A, CERS5, CLIP4, CMBL, CRISPLD2, CTSC, CTTN, CYP1A2, CYP1B1, DDIT4, DGKA, DLGAP5, DNAJB9, DPM3, DPYSL3, DUSP22, EBLN2, EIF1, EIF2S2, ENO2, FAM89A, FBXO22, FLVCR2, FOSL1, GABARAPL1, GARS1, GCLM, GOLIM4, GPAT3, GPNMB, GSR, HMOX1, IGF1R, KEAP1, LAMA3, MAFG, MAPRE2, NREP, NTPCR, PDIA5, PDK4, PDLIM1, PIR, PLK3, PRC1, PRKAB1, PSAT1, PYCR1, RAB26, RAB31, RFFL, RIT1, RUNX1, RUNX2, SCAMP1, SECTM1, SERTAD1, SFN, SIAH2, SIVA1, SLC25A20, SLC2A11, SMAP1, SORL1, SPRY1, SRXN1, TIGAR, TIPARP, TNFAIP8, TP53I3, TP53INP1, TP53TG1, TPCN1, TPD52L1, TXN, TXNRD1, UBE2G2, UNKL, VARS1, VTCN1, ZFX (PMID 25596134)

The compound results in decreased expression of mRNA:
- AARS1, ABCG1, ACSL1, ANGPTL4, ANKRA2, ARHGEF10, ASNS, ATF3, ATOSA, ATXN1, BATF, BCL3, BNIP3, BRD2, CARS1, CCDC90B, CCNG2, CTDP1, CTH, DDB2, DDX17, DHX37, DNAI3, EFNA1, EIF3C, ELF4, ELK4, EP400, EPRS1, FAM162A, FAS, FBXO30, FECH, FOSL2, FREM2, FTH1, GCLC, GDF15, GPR87, IDS, KDM3A, LTN1, MCOLN2, ME1, MTDH, MXI1, NARS1, NEDD9, NIN, NQO1, NR3C1, NUAK1, ORAI3, OSGIN1, P4HA1, PDE8A, PDK1, PFKFB4, PHGDH, PLEC, PMAIP1, PNPLA6, POLR3F, PPAN-P2RY11, PPIG, PPM1D, PPP1R15A, PPP4R2, PRDM1, PRKAB2, PSPC1, RARA, RO60, RRM2B, RRP12, SETX, SHANK3, SIPA1L2, SLC12A8, SLC1A4, SLC1A5, SLC6A9, SON, SRD5A3, SULF2, TARS1, TFAP2A, TFE3, TIMM17B, TMEM45B, TSPAN12, UBE2O, VEGFB, WWC2, XBP1, YARS1, ZNF561 (PMID 25596134)

The compound affects the expression of mRNA:
- AIFM2, ALS2CL, ARFGEF2, CDK6, DDIT3, MIMS1, IARS1, PIP5K1C, PMEPA1, PPFIBP1, RND3, RSRC2, SLC3A2, SLC7A5, TAOK1, TBXAS1, TMEM94, TNFRSF10B, TRAFD1, WARS1, YEATS2, YTHDC2 (PMID 25596134)

The compound affects the activity of protein:
- AHR, ATF4, HIF1A, NFE2L2, PPARG, TP53, XBP1 (PMID 25596134)

The compound results in increased expression of:
- CASP3 (PMID 19448140)

Interactions in context:
- Suramin inhibits the reaction [the compound results in increased expression of CASP3] (PMID 19448140)

Effects on cell and tissue processes:
- [the compound co-treated with Doxorubicin] results in increased apoptotic process, in Breast, Cell Line, Tumor (PMID 15455384)
- the compound results in increased apoptotic process, in Osteoclasts (PMID 11961144)
- the compound results in increased apoptotic process, in Thyroid Gland, Cell Line, Tumor (PMID 19448140)
- the compound results in increased apoptotic process, in Adrenal Cortex, Cell Line, Tumor (PMID 12208672)
- Colforsin promotes the reaction [the compound results in increased apoptotic process], in Thyroid Gland, Cell Line, Tumor (PMID 19448140)
- Suramin inhibits the reaction [the compound results in increased apoptotic process], in Thyroid Gland, Cell Line, Tumor (PMID 19448140)
- TNFSF11 inhibits the reaction [the compound results in increased apoptotic process], in Osteoclasts (PMID 19405951)
- 1-(6-((3-methoxyestra-1,3,5(10)-trien-17-yl)amino)hexyl)-1H-pyrrole-2,5-dione inhibits the reaction [the compound results in increased calcium-mediated signaling], in Thyroid Gland, Cell Line, Tumor (PMID 19448140)
- the compound results in increased calcium-mediated signaling, in Thyroid Gland, Cell Line, Tumor (PMID 19448140)
- the compound results in increased calcium-mediated signaling, in Thyroid Gland, Tumor Cells, Cultured (PMID 19448140)
- Suramin inhibits the reaction [the compound results in increased calcium-mediated signaling], in Thyroid Gland, Cell Line, Tumor (PMID 19448140)
- Suramin inhibits the reaction [the compound results in increased calcium-mediated signaling], in Thyroid Gland, Tumor Cells, Cultured (PMID 19448140)
- Thapsigargin inhibits the reaction [the compound results in increased calcium-mediated signaling], in Thyroid Gland, Cell Line, Tumor (PMID 19448140)
- 9-(tetrahydro-2-furyl)-adenine inhibits the reaction [the compound results in decreased cell population proliferation], in Thyroid Gland, Cell Line, Tumor (PMID 19448140)
- Cisplatin promotes the reaction [the compound results in decreased cell population proliferation], in Thyroid Gland, Cell Line, Tumor (PMID 19448140)
- the compound results in decreased cell population proliferation, in Thyroid Gland, Cell Line, Tumor (PMID 19448140)
- the compound results in decreased cell population proliferation (PMID 19448140)
- the compound results in decreased cell population proliferation, in Adrenal Cortex, Cell Line, Tumor (PMID 12208672)
- Suramin inhibits the reaction [Cisplatin promotes the reaction [the compound results in decreased cell population proliferation]], in Thyroid Gland, Cell Line, Tumor (PMID 19448140)
- Suramin inhibits the reaction [the compound results in decreased cell population proliferation], in Thyroid Gland, Cell Line, Tumor (PMID 19448140)
- Suramin inhibits the reaction [the compound results in decreased cell population proliferation] (PMID 19448140)
- the compound affects regulation of mitochondrial membrane potential, in Thyroid Gland, Cell Line, Tumor (PMID 19448140)
- the compound results in decreased regulation of mitochondrial membrane potential, in Osteoclasts, Mitochondria (PMID 11961144)

Compound: Clodronic Acid (MeSH D004002)
